human milk oligisaccharides biosynthesis

Organism: Homo sapiens
Source: HumanCyc (gene list; steps from MetaCyc)

Genes (13): B3GALT5, B3GNT2, B3GNT4, B4GALT1, B4GALT2, B4GALT4, FUT2, FUT3, GCNT3, LALBA, ST3GAL3, ST6GAL1, ST6GALNAC6

Identifier: PWY-8459
